Curated chemical-gene interactions, Comparative Toxicogenomics Database
Organism: Homo sapiens

The compound analog results in decreased expression of mRNA:
- ALOX5, CD27, CDK1, DBF4, DUSP1, GMPS, HSPD1, IK, PCCB, PCNA, PSMB4, RPA3, RPL8, SMARCA4, YWHAQ (PMID 16308212)

The compound analog results in increased expression of mRNA:
- ANXA2, CCNA1, CD14, CDK4, H2AC7, HSP90B1, IL9R, PSMA4, RXRA, TGFA, TPR, TUBB4A (PMID 16308212)

The compound analog affects the expression of mRNA:
- MET (PMID 16308212)

Compound: poly(propyleneimine) (MeSH C443641)
